Relations of Homo sapiens CSAG1 in Comparative Toxicogenomics Database, through Pathway Commons

CSAG1 is affected by Resveratrol [PMID 23557933]; benzo[a]pyrene [PMID 27901495]; butanal [PMID 26079696]; cadmium atom [PMID 35301059]; paracetamol [PMID 26690555]; propanal [PMID 26079696]; temozolomide [PMID 31758290]; valproic acid [PMID 29154799].